A KEGG ortholog group

Pathways
- cAMP signaling pathway (map04024)
- Neuroactive ligand-receptor interaction (map04080)
- Hormone signaling (map04081)
- map04900 (map04900)
- GnRH signaling pathway (map04912)
- Ovarian steroidogenesis (map04913)
- Prolactin signaling pathway (map04917)
- GnRH secretion (map04929)

Diseases
- Hypogonadotropic hypogonadism (H00255)
- Fertile eunuch syndrome (H01973)

Functional classification
- KEGG Orthology (KO) > Brite Hierarchies > Protein families: signaling and cellular processes > Cytokines and neuropeptides
- Cytokines and neuropeptides > Neuropeptides > GPCR binding

This ortholog is lutropin subunit beta.
KEGG ortholog K08521
Symbol: LHB

Genes in model organisms
- Homo sapiens (human): LHB
- Mus musculus (house mouse): Lhb
- Rattus norvegicus (rat): Lhb
- Danio rerio (zebrafish): lhb

References
- Levy DP et al. The role of LH in ovarian stimulation: exogenous LH: let's design the future. Hum Reprod 15:2258-65 (2000) doi:10.1093/humrep/15.11.2258
- Chin WW et al. Nucleotide sequence of the cDNA encoding the precursor of the beta subunit of rat lutropin. Proc Natl Acad Sci U S A 80:4649-53 (1983) PMID:6192440
